References for The Signaling Adaptor Protein KARAP/DAP12/TYROBP (SAP-KDT) Family (TC 8.A.128)
============================================================

Berger, V., L. Gabriel, E. Lilliu, B. Hackl, J. Marksteiner, K. Hilber, X. Koenig, P. Uhrin, and H. Todt. (2023). Modulation of cardiac ventricular conduction: Impact on QRS duration, amplitude and dispersion. Eur J Pharmacol 941: 175495.
Bessis, A., C. Béchade, D. Bernard, and A. Roumier. (2007). Microglial control of neuronal death and synaptic properties. Glia 55: 233-238.
Carpenter, K.J., K.F. Buckland, Z. Xing, and C.M. Hogaboam. (2005). Intrapulmonary, adenovirus-mediated overexpression of KARAP/DAP12 enhances fungal clearance during invasive aspergillosis. Infect. Immun. 73: 8402-8406.
Charbonneau, H., N.K. Tonks, K.A. Walsh, and E.H. Fischer. (1988). The leukocyte common antigen (CD45): a putative receptor-linked protein tyrosine phosphatase. Proc. Natl. Acad. Sci. USA 85: 7182-7186.
Dietrich, J., M. Cella, M. Seiffert, H.J. Bühring, and M. Colonna. (2000). Cutting edge: signal-regulatory protein beta 1 is a DAP12-associated activating receptor expressed in myeloid cells. J Immunol 164: 9-12.
Dong, G., R. Kalifa, P.R. Nath, Y. Babichev, S. Gelkop, and N. Isakov. (2017). Crk adaptor proteins regulate CD3ζ chain phosphorylation and TCR/CD3 down-modulation in activated T cells. Cell Signal 36: 117-126.
Inui, M., Y. Kikuchi, N. Aoki, S. Endo, T. Maeda, A. Sugahara-Tobinai, S. Fujimura, A. Nakamura, A. Kumanogoh, M. Colonna, and T. Takai. (2009). Signal adaptor DAP10 associates with MDL-1 and triggers osteoclastogenesis in cooperation with DAP12. Proc. Natl. Acad. Sci. USA 106: 4816-4821.
Kim, D.K., J. Kabat, F. Borrego, T.B. Sanni, C.H. You, and J.E. Coligan. (2004). Human NKG2F is expressed and can associate with DAP12. Mol Immunol 41: 53-62.
Kountikov, E., M. Wilson, N. Miller, W. Clem, and E. Bengtén. (2004). Organization and expression of thirteen alternatively spliced exons in catfish CD45 homologs. Dev Comp Immunol 28: 1023-1035.
Ma, T., B. Yang, M.A. Matthay, and A.S. Verkman. (1998). Evidence against a role of mouse, rat, and two cloned human t1alpha isoforms as a water channel or a regulator of aquaporin-type water channels. Am J Respir Cell Mol Biol 19: 143-149.
Marchelletta, R.R., M. Krishnan, M.R. Spalinger, T.W. Placone, R. Alvarez, A. Sayoc-Becerra, V. Canale, A. Shawki, Y.S. Park, L.H. Bernts, S. Myers, M.L. Tremblay, K.E. Barrett, E. Krystofiak, B. Kachar, D.P. McGovern, C.R. Weber, E.M. Hanson, L. Eckmann, and D.F. McCole. (2021). T cell protein tyrosine phosphatase protects intestinal barrier function by restricting epithelial tight junction remodeling. J Clin Invest 131:.
Mecca, C., I. Giambanco, R. Donato, and C. Arcuri. (2018). Microglia and Aging: The Role of the TREM2-DAP12 and CX3CL1-CX3CR1 Axes. Int J Mol Sci 19:.
Mulrooney, T.J., P.E. Posch, and C.K. Hurley. (2013). DAP12 impacts trafficking and surface stability of killer immunoglobulin-like receptors on natural killer cells. J Leukoc Biol 94: 301-313.
Sengelaub, C.A., K. Navrazhina, J.B. Ross, N. Halberg, and S.F. Tavazoie. (2016). PTPRN2 and PLCβ1 promote metastatic breast cancer cell migration through PI(4,5)P2-dependent actin remodeling. EMBO. J. 35: 62-76.
Tomasello, E. and E. Vivier. (2005). KARAP/DAP12/TYROBP: three names and a multiplicity of biological functions. Eur J Immunol 35: 1670-1677.
Turnbull, I.R., J.E. McDunn, T. Takai, R.R. Townsend, J.P. Cobb, and M. Colonna. (2005). DAP12 (KARAP) amplifies inflammation and increases mortality from endotoxemia and septic peritonitis. J Exp Med 202: 363-369.
Wu, L., J. Fu, and S.H. Shen. (2002). SKAP55 coupled with CD45 positively regulates T-cell receptor-mediated gene transcription. Mol. Cell Biol. 22: 2673-2686.